Pathway: glyoxylate cycle
Organism: Gibberella zeae (strain ATCC MYA-4620 / CBS 123657 / FGSC 9075 / NRRL 31084 / PH-1) (Wheat head blight fungus) (Fusarium graminearum)

Class: Carbohydrate metabolism

Sub-pathway: (S)-malate from isocitrate
Step 1 of 2: Isocitrate lyase, gene ICL1, UniProt Q4HYR2, EC 4.1.3.1, 4.1.3.30
  D-threo-isocitrate = glyoxylate + succinate [RHEA:13245]
  (2S,3R)-3-hydroxybutane-1,2,3-tricarboxylate = pyruvate + succinate [RHEA:16809]
  Cofactors: Mg(2+)
  Location: Glyoxysome
  Function: Catalyzes the formation of succinate and glyoxylate from isocitrate, a key step of the glyoxylate cycle, which operates as an anaplerotic route for replenishing the tricarboxylic acid cycle. Required for growth on ethanol or acetate, but dispensable when fermentable carbon sources are available. Also acts on 2-methylisocitrate.
